A compound

Properties
Formula: CNR

Reactions
this compound + 2 H2O <=> Carboxylate + Ammonia (R00540, EC 3.5.5.1, 3.5.5.2)
Aliphatic amide <=> this compound + H2O (R02826, EC 4.2.1.84)
Aliphatic aldoxime <=> Aliphatic nitrile + H2O (R02827, EC 4.8.1.2)
Monocarboxylic acid amide <=> this compound + H2O (R02828, EC 4.2.1.84)
this compound + Glutathione <=> Hydrogen cyanide + R-S-Glutathione (R08511, EC 2.5.1.18)
N-(Sulfonatooxy)alkanimidothioate <=> this compound + Sulfate + Sulfur (R13121, EC 4.8.1.5)

Pathways
Nitrogen metabolism (map00910)
Glucosinolate biosynthesis (map00966)
Metabolic pathways (map01100)

Name of this compound: Nitrile
KEGG compound C00726
Also called: R-CN

Comment
Generic compound in reaction hierarchy

Cross-references
PubChem: 3991
